Organism: Bacillus subtilis 168
Source: SubtiWiki functional category

Genes and their functions:
- bglP (BSU_39270): beta-glucoside uptake and phosphorylation, control of licT activity
   product: beta-glucoside permease of the phosphotransferase system
   EC: 2.7.1.69
   localization: cell membrane [PMID 23475962]
- levE (BSU_27060): fructose uptake and phosphorylation, control of levR activity
   product: fructose-specific PTS, EII component
   EC: 2.7.1.69
   reaction: D-fructose + Nπ-phospho-L-histidyl-[protein] => D-fructose 1-phosphate + L-histidyl-[protein] (according to UniProt)
   localization: cytoplasm [PMID 2117666]
- licB (BSU_38590): lichenan uptake and phosphorylation, control of LicR activity
   product: lichenan-specific PTS, EIIB component
   EC: 2.7.1.69
   modification: phosphorylation on Ser-37 [PMID 17218307]
   localization: cytoplasm (according to Swiss-Prot)
- manP (BSU_12010): mannose uptake and phosphorylation, control of manR activity
   product: mannose-specific PTS, EIIBCA
   reaction: transport  and concomitant phosphorylation of mannose; D-mannose + Nπ-phospho-L-histidyl-[protein] => D-mannose 6-phosphate + L-histidyl-[protein] (according to UniProt)
   modification: phosphorylation on Ser-365 [PMID 17218307]
   localization: cell membrane (according to UniProt)
- mtlA (BSU_03981): mannitol uptake and phosphorylation, control of mtlR activity
   product: mannitol-specific PTS, EIICB
   EC: 2.7.1.69
   reaction: D-mannitol + Nπ-phospho-L-histidyl-[protein] => D-mannitol 1-phosphate + L-histidyl-[protein] (according to UniProt)
   modification: phosphorylation on Ser-559 [PMID 17218307]
   localization: cell membrane (according to UniProt)
- ptsG (BSU_13890): glucose transport and phosphorylation, control of glcT activity
   product: glucose permease, trigger enzyme
   EC: 2.7.1.69
   reaction: transport and phosphorylation of glucose, receives a phosphate from HPr]] at the IIA domain (His-620), the phosphate group is then transferred to the IIB domain (Cys-461) an finally to the incoming glucose. In the absence of glucose, PtsG phosphorylates and thereby inactivates the transcriptional antiterminator glcT.; D-glucose + Nπ-phospho-L-histidyl-[protein] => D-glucose-6-P + L-histidyl-[protein] (according to UniProt)
   modification: transient  phosphorylation (HPr]]-dependent) on His-620, then internal phosphotransfer from His-620 to Cys-461
   localization: membrane protein [PMID 18763711]
- sacP (BSU_38050): sucrose uptake and phosphorylation, control of sacT activity
   product: sucrose-specific PTS permease, EIIBC component
   EC: 2.7.1.69
   localization: cell membrane (according to UniProt)
- sacX (BSU_38410): sucrose uptake and phosphorylation, control of sacY activity
   product: sucrose-specific PTS permease, EIIBC component
   EC: 2.7.1.69
   localization: cell membrane (according to UniProt)

This is the category Control of PRD-type regulators

Parent categories: Information processing > Regulation of gene expression > Transcription factors and their control
